A KEGG ortholog group

Reactions catalysed:
- S-Adenosyl-L-methionine + Carnosine <=> S-Adenosyl-L-homocysteine + beta-Alanyl-N(pi)-methyl-L-histidine (R02144)

Pathways:
- Histidine metabolism (map00340)
- Metabolic pathways (map01100)

Functional classification:
- Enzymes > 2. Transferases > 2.1  Transferring one-carbon groups > 2.1.1  Methyltransferases > 2.1.1.22  this ortholog

This ortholog is carnosine N-methyltransferase.
KEGG ortholog K22437
EC: 2.1.1.22

Cross-references:
- GO: 0030735

References:
- Drozak J et al. Molecular identification of carnosine N-methyltransferase as chicken histamine N-methyltransferase-like protein (hnmt-like). PLoS One 8:e64805 (2013) doi:10.1371/journal.pone.0064805
